ZDHHC9, palmitoyltransferase ZDHHC9-like (Macaca mulatta)

Lipid-related gene in the LIPID MAPS Proteome Database (LMP015036). Gene ID 702206.

Alternate names: palmitoyltransferase ZDHHC9-like;
Map Location: chromosome:X